Pathway figure: Gene Expression Profiling of Embryonic Human Neural Stem Cells and Dopaminergic Neurons from Adult Human Substantia Nigra
Paper: Gene Expression Profiling of Embryonic Human Neural Stem Cells and Dopaminergic Neurons from Adult Human Substantia Nigra. Hany E. S. Marei, et al. PLoS One. 2011;6(12):e28420. PMC3233561, F3

Caption: The 1830 up-regulated mRNA set are significantly enriched by mRNA coding for proteins involved in “dopamine neurotransmitter release cycle” pathway. The network was generated by “find significant pathway” function in GeneSpring GX v11 (p<0.05). Connections were based on known interactions between these proteins within the Reactome database. The biological relationship between two proteins is represented as a line (an edge). The proteins with a blue halo belong to the 1830 mRNA up-regulated set in brain vs stem cells. Red and blue colored squares indicate genes with up- and down-regulated expression, respectively. The intensity of the colors highlights the fold change (FC) in brain vs stem cells samples. The nature of the relationships between the proteins are shown in legend. SNAP25, synaptosomal-assiociated protein 25; RIMS1, regulating synaptic membrane 1; RAB3A, RAB3A interacting protein; SYT1, synaptotagmin; CPLX1, complexin 1; STXBP1, syntaxin binding protein 1.
